PAT complex subunit Asterix
KEGG ortholog K24963
Symbol: WDR83OS

Diseases
Neurodevelopmental disorder with variable familial hypercholanemia (H02838)

Functional classification
KEGG Orthology (KO) > Brite Hierarchies > Protein families: genetic information processing > Chaperones and folding catalysts
KEGG Orthology (KO) > Brite Hierarchies > Protein families: genetic information processing > Membrane trafficking
Chaperones and folding catalysts > Other chaperones and cochaperones > Others
Membrane trafficking > Endoplasmic reticulum (ER) - Golgi transport > Others > Multi-pass translocon (MPT) complex

Genes in model organisms
Homo sapiens (human): WDR83OS
Mus musculus (house mouse): Wdr83os, Gm13770
Drosophila melanogaster (fruit fly): CG10674
Caenorhabditis elegans (nematode): K10B2.4
Arabidopsis thaliana (thale cress): AT5G07960
Rattus norvegicus (rat): Wdr83os
Danio rerio (zebrafish): wdr83os
Oryza sativa japonica (Japanese rice): 4334160

Cross-references
TC: 8.A.142.1

References
Meacock SL et al. Different transmembrane domains associate with distinct endoplasmic reticulum components during membrane integration of a polytopic protein. Mol Biol Cell 13:4114-29 (2002) doi:10.1091/mbc.e02-04-0198
